EC 4.2.2.10: pectin lyase (BRENDA) (part 1 of 5)
Reaction: [6-O-methyl-alpha-D-GalpA]n = [6-O-methyl-alpha-D-GalpA]m + 4-deoxy-6-O-methyl-alpha-D-galact-4-enuronosy-[6-O-methyl-alpha-D-GalpA]n-m-1
Class: Lyases > Carbon-oxygen lyases > Acting on polysaccharides
Synonyms: Pla, lyase, pectin, pectin transeliminase, pectin methyltranseliminase, endo-pectin lyase, polymethylgalacturonic transeliminase, PL, PNL, Ultrazym-20, Ultrazym-40, Ultrazym-100, pectolyase Y23, PGL, PLB, PLD, pectinase, CPE, PLI, PLII, poly(methoxygalacturonide) lyase, pectinlyase, pectin lyase, family 1 pectin lyase A, PL1A, pectinliase, Macerin G 10X, Forylase PA, phytolyase, Rohapect PTE, pectin lyase A, plg1, pectin lyase 1, plg2, enda-PL, commercial pectic enzyme, PnlH, Pel1, endo PNL, Pnl2, Pnl1, pnl-zj5a

Protein:
- Penicillium paxilli, Rhizoctonia solani, Aspergillus japonicus, Aspergillus sojae, Penicillium expansum, Aspergillus niger, no activity in Aspergillus japonicus, Penicillium canescens, Talaromyces verruculosus, Pseudomonas marginalis, Aspergillus niger 148, Aspergillus niger NCIM 548, Aspergillus niger 4M-147, Paenibacillus macerans, Thermoascus aurantiacus, Bacillus sp. (in: Bacteria), Bacillus sp. (in: Bacteria) DT7, Cystofilobasidium capitatum, Cystofilobasidium capitatum PPY-1, Bacillus sp. (in: Bacteria) BP-7, Paenibacillus sp., Paenibacillus sp. BP-23, Kluyveromyces wickerhamii, Kluyveromyces wickerhamii 185, Pichia sp., Pichia sp. FT-28, Wickerhamomyces anomalus, Wickerhamomyces anomalus SL-125, Penicillium expansum F16, Penicillium sp., Penicillium sp. CF2, Penicillium viridicatum, Penicillium viridicatum RFC3, Penicillium canescens Res 23-10, Debaryomyces nepalensis, Penicillium oxalicum, Rhizopus arrhizus, Saccharomyces cerevisiae, Saccharomyces cerevisiae RA-17, Penicillium griseoroseum, Penicillium griseoroseum CCT6421, Lasiodiplodia theobromae, Aspergillus sp., Aspergillus terricola, Aspergillus terricola MTCC 7588, Vitis labrusca x Vitis vinifera, Dickeya dadantii, Aspergillus flavus, Aspergillus flavus MTCC 7589, Penicillium velutinum, Aspergillus giganteus, Aspergillus giganteus CCT 3232, Penicillium citrinum, Penicillium citrinum MTCC 8897, Alternaria mali, Aspergillus ficuum, Aspergillus oryzae, Bacillus sp. (in: Bacteria) PN 33, Colletotrichum lindemuthianum, Fusarium oxysporum, Globisporangium splendens, Paenibacillus amylolyticus, Pectobacterium aroidearum, Penicillium italicum, Pseudomonas fluorescens, Cucumis sativus, Bacillus pumilus, Bacillus pumilus P9, Alkalihalobacillus clausii, Ilyonectria destructans, Hylocereus polyrhizus, Oidiodendron echinulatum, Oidiodendron echinulatum MTCC 1356, Arabidopsis thaliana, Aspergillus flavus MTCC 10938, Aspergillus niger WHAK1, Fusarium lateritium, Fusarium lateritium MTCC 8794, Neurospora crassa, Aspergillus brasiliensis, Aspergillus niger ZJ5 [Szajer 1982, Bugbee 1990, Ishii 1975, Ishii 1972, Dinnella 1995, Silva 1993, Hanisch 1978, Naidu 2003, Gusakov 2002, Papi 2003, Taragano 2001, Naidu 1999, van Alebeek 2002, Kemenova 2000, Martins 2002, Kashyap 2000, Nakagawa 2005, Soriano 2005, Geralda da Silva 2005, Mantovani 2005, Yadav 2004, Ortega 2004, Silva 2005, Semenova 2006, Gummadi 2006a]
- further papers [Yadav 2007, Hamdy 2006, Wu 2007, Cardoso 2007, Adejuwon 2007a, Adejuwon 2007b, Gummadi 2006b, Gummadi 2008, Diano 2008, Zhao 2008, Yadav 2008a, Delattre 2008, Hou 2008, Coulthurst 2008, Yadav 2008b, Ouattara 2008, Fawzi 2009, Pedrolli 2009, Yadav 2009a, Yadav 2009b, Wei 2010, Pedrolli 2010, Nadaroglu 2010, Li 2012, Sathiyaraj 2011]
- further papers [Amid 2014, Yadav 2012, Cao 2012, Yadav 2014, Poturcu 2017, Yadav 2017, Bibi 2017, Pili 2018, Xu 2015]
- 2 enzyme forms: PLI, PLII; Colletotrichum lindemuthianum [Wijesundera 1984]
- 2389; Lachnospira multipara, Lachnospira multipara 2389 [Silley 1986]
- A-3; Aspergillus oryzae, Aspergillus oryzae A-3 [Lim 1983]
- AMS 6082; Erwinia aroidea, Erwinia aroidea AMS 6082 [Kamimiya 1974]
- CECT 2294; Penicillium italicum, Penicillium italicum CECT 2294 [Alana 1991]
- Hevea brasiliensis trees infected with; Thanatephorus cucumeris [Jayasinghe 2004]
- N-6031; Pseudomonas marginalis, Pseudomonas marginalis N-6031 [Sone 1988, Nikaidou 1995]
- N400 and 4M-147; Aspergillus niger [Mayans 1997]
- PCA-10; Penicillium canescens, Penicillium canescens PCA-10 [Sinitsyna 2007]
- PN33; Bacillus sp. (in: Bacteria), Bacillus sp. (in: Bacteria) PN33 [Jong-Chon 1998]
- Pectobacterium carotovorum subsp. carotovorum; Pectobacterium carotovorum [Yamada 2008]
- W51; Pseudomonas fluorescens, Pseudomonas fluorescens W51 [Schlemmer 1987]
- and strain PPY6; Leuconostoc citreum, Leuconostoc citreum PPY-5 [Nakagawa 2004]
- endophytic strain from coffee cherries, Coffea arabica; Paenibacillus amylolyticus [Sakiyama 2001]
- f. sp. radicis lycopersici; Fusarium oxysporum [Guevara 1996]
- inducible enzyme; Curvularia inaequalis, Curvularia inaequalis NRRL 13884, Penicillium griseoroseum, Pectobacterium carotovorum subsp. carotovorum [Afifi 2002, Baracat-Pereira 1999, Nguyen 2002]
- isolated from fruit and vegetable market waste soil; Bacillus subtilis, Bacillus subtilis SAV-21 [Kaur 2017]
- lemon isolate, orange isolate, mosambi isolate; Syncephalastrum racemosum [Babu 2006]
- multicopy pki-pelB fusion transsformant N593(pPK-PLB)6; Aspergillus niger [Kester 1994]
- mutant strain; Aspergillus japonicus, Aspergillus japonicus mutant [Semenova 2003]
- partial; Bacillus cereus, Bacillus cereus GS2 [Kumar 2016]
- pectin lyase type I and type II; Aspergillus niger [Van Houdenhoven 1975]
- psychrophilic-basidomycetous yeast, strain PPY-1, isozymes; Cystofilobasidium capitatum [Nakagawa 2002]
- shoyu koji mold, strain KBN616, second gene pel2; Aspergillus oryzae [Kitamoto 2001]
- strain 168, strain 147, strain FT-01 and strain 36; Sugiyamaella smithiae [Geralda da Silva 2005]
- strain CF4 and strain CF7; Aspergillus niger [Mantovani 2005]
- strains: Er, Ar, Arl3 and 6083; Pectobacterium carotovorum [Itoh 1982]
- pelA (Q01172) (family 1 pectin lyase A); Aspergillus niger [Sanchez-Torres 2003]
- plg1 (Q8NKE4); Penicillium griseoroseum [Colombo 2014]
- plg2 (Q8NKE3), plg1 (Q8NKE4) (plg2 (Q8NKE3): transcripts for plg2 are detected after 24 h of growth in citric pectin; plg1 (Q8NKE4): transcripts for plg1 are detected up to 76 h of growth in citric pectin); Penicillium griseoroseum [Bazzolli 2006]
- pnl (R9XVW6); Talaromyces purpureogenus [Perez-Fuentes 2014]
- pnl2 (G9IE21); Colletotrichum lindemuthianum [Lara-Marquez 2011]
- Q0PH38; Penicillium sp. 'occitanis' [Hadj Sassi 2017]

Reaction and mechanism:
- [6-O-methyl-alpha-D-GalpA]n = [6-O-methyl-alpha-D-GalpA]m + 4-deoxy-6-O-methyl-alpha-D-galact-4-enuronosy-[6-O-methyl-alpha-D-GalpA]n-m-1 (acts antagonistic to pectinesterase, EC 3.1.1.11); Aspergillus japonicus [Semenova 2003]
- [6-O-methyl-alpha-D-GalpA]n = [6-O-methyl-alpha-D-GalpA]m + 4-deoxy-6-O-methyl-alpha-D-galact-4-enuronosy-[6-O-methyl-alpha-D-GalpA]n-m-1 (favours pectin, the methylester, over pectate, the anion, which is the preferred substrate of EC 4.2.2.2, pectate lyase. Demethylation progressively slows its action, it can nevertheless cleave on either side of a demethylated residue if the residue at the other end of the scissile bond is methylated); Aspergillus niger [Naidu 1999]
- [6-O-methyl-alpha-D-GalpA]n = [6-O-methyl-alpha-D-GalpA]m + 4-deoxy-6-O-methyl-alpha-D-galact-4-enuronosy-[6-O-methyl-alpha-D-GalpA]n-m-1 (reaction mechanism); Aspergillus niger [van Alebeek 2002]
- [6-O-methyl-alpha-D-GalpA]n = [6-O-methyl-alpha-D-GalpA]m + 4-deoxy-6-O-methyl-alpha-D-galact-4-enuronosy-[6-O-methyl-alpha-D-GalpA]n-m-1 (reaction mechanism, catalytic residues Arg236, Arg176, and Lys239 are essentially involved in catalysis); Aspergillus niger [Sanchez-Torres 2003]

Natural substrates and products:
- Pel1 enhances the reconstituted expansin-induced extension of the apical (elongating) segments of cucumber hypocotyls; Aspergillus japonicus [Zhao 2008]
- constitutive enzyme, probably involved in the soft rot disease caused by Pseudomonas fluorescens; Pseudomonas fluorescens, Pseudomonas fluorescens W51 [Schlemmer 1987]
- enzyme activity leads to maceration of plant tissue by lysis of intercellular tissue; Paenibacillus macerans [Kemenova 2000]
- enzyme is involved in cell wall degradation in plants, possible existence of a regulation system for enzyme production in addition to regulation system by recA, rdgA, and rdgB genes; Pectobacterium carotovorum subsp. carotovorum [Nguyen 2002]
- induced by nalidixic acid; Erwinia aroidea, Erwinia aroidea AMS 6082 [Kamimiya 1974]
- pectinlyase breaks the glycosidic linkages at C-4 and simultaneously eliminates H from C-5, producing a 4,5-unsatured galacturonic acid group; Aspergillus sp. [Diano 2008]
- pectin -> ?; Curvularia inaequalis, Curvularia inaequalis NRRL 13884 [Afifi 2002]

Substrates and products:
- Pel1 alone and Pel1 plus alpha-expansin cause 0.3% and 0.6% swelling of cotton fibers, respectively; Cucumis sativus [Wei 2010]
- activity on substrates in decreasing order: pectin, orange peel, apple peel, papaya peel; Bacillus cereus, Bacillus cereus GS2 [Kumar 2016]
- additional enzyme activities contained in the partially purified enzyme preparation, overview; Paenibacillus macerans [Kemenova 2000]
- apple juice clarifying activity; Erwinia aroidea, Erwinia aroidea AMS 6082 [Kamimiya 1974]
- enzyme binds DNA; Pseudomonas marginalis [Papi 2003]
- enzyme is active on highly esterified pectin, and decreases 40% the viscosity of pectin with a degree of esterification of 85%. The enzyme shows no activity on polygalacturonic acid and pectin from citrus fruit which is 8% esterified; Talaromyces purpureogenus [Perez-Fuentes 2014]
- no activity with polygalacturonic acid, acts antagonistic to pectinesterase, EC 3.1.1.11; Aspergillus japonicus, Aspergillus japonicus mutant [Semenova 2003]
- pH driven conformational changes of the enzyme, wild-type and mutants; Aspergillus niger [Sanchez-Torres 2003]
- pectin lyase shows retting ability for natural fibers of Cannabis sativa and Linum usitatissimum; Aspergillus terricola, Aspergillus terricola MTCC 7588 [Yadav 2008a]
- substrate specificity, activity increases with increasing length of the substrate up to polymerization degree of 8 monomers, enzyme is very specific for fully methyl-esterified oligogalacturonides, removal of the methyl-ester or changing the type of ester, e.g. ethyl esterification, or transamidation result in almost complete loss of activity, enzyme is capable of cleaving the bond between a methyl-esterified and a non-esterified galacturonic acid residue, where the newly formed DELTA4,5 unsaturated non-reducing end residue always contains a methyl-ester, product determination by mass spectrometry; Aspergillus niger, Aspergillus niger 4M-147 [van Alebeek 2002]
- the enzyme is able to macerate parenchymateous tissues, in which onion tissue is the most susceptible to be attacked by the enzyme; Aspergillus japonicus [Ishii 1975]
- the enzyme is capable of macerating potato and cucumber tissues; Penicillium paxilli [Szajer 1982]
- the purified enzyme shows efficacy in retting of Crotalaria juncea fibers; Aspergillus flavus, Aspergillus flavus MTCC 7589 [Yadav 2008b]
- (6-O-CH3-GalpA)4 -> ?; Aspergillus niger, Aspergillus niger 4M-147 [van Alebeek 2002]
- (6-O-CH3-GalpA)5 -> ?; Aspergillus niger, Aspergillus niger 4M-147 [van Alebeek 2002]
- (6-O-CH3-GalpA)6 -> ?; Aspergillus niger, Aspergillus niger 4M-147 [van Alebeek 2002]
- (6-O-CH3-GalpA)7 -> ?; Aspergillus niger, Aspergillus niger 4M-147 [van Alebeek 2002]
- (6-O-CH3-GalpA)8 -> ?; Aspergillus niger [van Alebeek 2002]
- (6-O-CH3-GalpA)9 -> ? (best substrate); Aspergillus niger [van Alebeek 2002]
- 4-nitrophenyl alpha-D-glucopyranoside -> ?; Hylocereus polyrhizus [Amid 2014]
- apple pectin -> ?; Aspergillus giganteus, Alkalihalobacillus clausii, Neurospora crassa [Pedrolli 2010, Li 2012, Bibi 2017]
- apple peel -> ?; Bacillus cereus, Bacillus cereus GS2 [Kumar 2016]
- arabinan -> ?; Hylocereus polyrhizus [Amid 2014]
- citrus pectin -> ?; Aspergillus terricola, Aspergillus terricola MTCC 7588, Vitis labrusca x Vitis vinifera, Aspergillus giganteus, Aspergillus giganteus CCT 3232, Oidiodendron echinulatum, Oidiodendron echinulatum MTCC 1356, Aspergillus flavus, Aspergillus flavus MTCC 10938, Aspergillus niger, Aspergillus niger WHAK1, Fusarium lateritium, Fusarium lateritium MTCC 8794, Aspergillus niger ZJ5 [Yadav 2008a, Hou 2008, Pedrolli 2009, Yadav 2012, Yadav 2014, Poturcu 2017, Yadav 2017, Xu 2015]
- citrus pectin -> ? (citrus pectin, with 72% of methylation, best substrate); Aspergillus giganteus [Pedrolli 2010]
- citrus pectin -> ? (the activity increases with the degree of esterification, best substrate shows a degree of esterification of 85%); Talaromyces purpureogenus [Perez-Fuentes 2014]
- DELTA4,5-(6-O-CH3-GalpA)4 -> ?; Aspergillus niger [van Alebeek 2002]
- DELTA4,5-(6-O-CH3-GalpA)5 -> ?; Aspergillus niger [van Alebeek 2002]
- DELTA4,5-(6-O-CH3-GalpA)6 -> ?; Aspergillus niger [van Alebeek 2002]
- galacturonic acid -> ?; Aspergillus giganteus, Aspergillus giganteus CCT 3232 [Pedrolli 2009]
- methoxylated pectic acid -> ?; Erwinia aroidea, Erwinia aroidea AMS 6082 [Kamimiya 1974]
- oat spelt xylan -> ?; Hylocereus polyrhizus [Amid 2014]
- orange peel -> ?; Bacillus cereus, Bacillus cereus GS2 [Kumar 2016]
- orange waste -> ? (under optimum conditions, the highest pectin lyase activity in the medium is with orange waste as carbon source); Aspergillus giganteus, Aspergillus giganteus CCT 3232 [Pedrolli 2009]
- papaya peel -> ?; Bacillus cereus, Bacillus cereus GS2 [Kumar 2016]
- partially methyl-esterified pectin -> ? (prepared from citrus and Aspergillus sp.); Aspergillus niger [Sanchez-Torres 2003]
- pectin -> 4,5-unsaturated oligogalacturonates; Aspergillus flavus, Aspergillus flavus MTCC 7589 [Yadav 2008b]
- pectin -> ?; Colletotrichum lindemuthianum, Lachnospira multipara, Lachnospira multipara 2389, Pseudomonas fluorescens, Pseudomonas fluorescens W51, Pseudomonas marginalis, Pseudomonas marginalis N-6031, Rhizoctonia solani, Aspergillus japonicus, Erwinia aroidea, Erwinia aroidea AMS 6082, Aspergillus niger, Penicillium italicum, Penicillium italicum CECT 2294, Bacillus sp. (in: Bacteria), Bacillus sp. (in: Bacteria) PN33, Fusarium oxysporum, Aspergillus oryzae, Aspergillus oryzae A-3, Pectobacterium carotovorum subsp. carotovorum, Aspergillus niger NCIM 548, Bacillus sp. (in: Bacteria) DT7, Debaryomyces nepalensis, Lasiodiplodia theobromae, Penicillium sp., Aspergillus sp., Aspergillus terricola, Aspergillus terricola MTCC 7588, Pectobacterium carotovorum, Penicillium velutinum, Penicillium citrinum, Penicillium citrinum MTCC 8897, Bacillus pumilus, Bacillus pumilus P9 [Wijesundera 1984, Silley 1986, Schlemmer 1987, Sone 1988, Bugbee 1990, Ishii 1975, Kamimiya 1974, Van Houdenhoven 1975, Dinnella 1995, Mayans 1997, Nikaidou 1995, Alana 1991, Jong-Chon 1998, Guevara 1996, Hanisch 1978, Lim 1983, Nguyen 2002, Papi 2003, Naidu 1999, Kashyap 2000, Yadav 2004, Gummadi 2006a, Adejuwon 2007a, Adejuwon 2007b, Gummadi 2008]
- pectin -> ?; further papers [Diano 2008, Yadav 2008a, Yamada 2008, Delattre 2008, Fawzi 2009, Yadav 2009a, Nadaroglu 2010]
- pectin -> ? (64% esterified pectin, reduced activity); Pectobacterium carotovorum [Itoh 1982]
- pectin -> ? (68% esterified); Aspergillus sojae [Ishii 1972]
- pectin -> ? (among pectins with different degree of substitution, the enzyme preferably hydrolyzes highly etherized substrate. The enzyme has practically no effect on completely demethylated substrate); Penicillium canescens, Penicillium canescens PCA-10 [Sinitsyna 2007]
- pectin -> ? (apple pectin); Penicillium paxilli, Penicillium expansum, Aspergillus niger [Szajer 1982, Silva 1993, Ortega 2004]
- pectin -> ? (best substrate from citrus, acceptable substrate from apple); Paenibacillus amylolyticus [Sakiyama 2001]
- pectin -> ? (citrus pectin); Penicillium paxilli, Penicillium expansum, Aspergillus niger, Penicillium viridicatum, Penicillium viridicatum RFC3 [Szajer 1982, Silva 1993, Sanchez-Torres 2003, Silva 2005]
- pectin -> ? (citrus pectin, depolymerization of pectin by elimination of the 6-methyl-DELTA4,5-D-galacturonate residues); Talaromyces verruculosus, Penicillium canescens [Gusakov 2002]
- pectin -> ? (commercial pectin, best substrate); Bacillus cereus, Bacillus cereus GS2 [Kumar 2016]
- pectin -> ? (highly esterified pectin, DE 94.6%); Aspergillus niger [Kester 1994]
- pectin -> DELTA4,5-unsaturated oligosaccharides; Aspergillus japonicus [Zhao 2008]
- pectin -> DELTA4,5-unsaturated oligosaccharides (citrus pectin, activity increases with increasing degree of methylation of the substrate); Aspergillus japonicus, Aspergillus japonicus mutant [Semenova 2003]

References:
[Wijesundera 1984] Wijesundera, R.L.C.; Bailey, J.A.; Byrde, R.J.W. Production of pectin lyase by Colletotrichum lindemuthianum in culture and in infected bean (Phaseolus vulgaris) tissue (1984), J. Gen. Microbiol., 130, 285-290.
[Silley 1986] Silley, P. The production and properties of a crude pectin lyase from Lachnospira multiparus (1986), Lett. Appl. Microbiol., 2, 29-31.
[Schlemmer 1987] Schlemmer, A.F.; Ware, C.F.; Keen, N.T. Purification and characterization of a pectin lyase produced by Pseudomonas fluorescens W51 (1987), J. Bacteriol., 169, 4493-4498.
[Sone 1988] Sone, H.; Sugiura, J.; Itoh, Y.; Izaki, K.; Takahshi, H. Production and properties of pectin lyase in Pseudomonas marginalis induced by mitomycin C (1988), Agric. Biol. Chem., 52, 3205-3207.
[Szajer 1982] Szajer, I.; Szajer, C. Pectin lyase of Penicillium paxilli (1982), Biotechnol. Lett., 4, 549-552.
[Itoh 1982] Itoh, Y.; Sugiura, J.; Izaki, K.; Takahashi, H. Enzymological and immunological properties of pectin lyases from bacteriocinogenic strains of Erwinia carotovora (1982), Agric. Biol. Chem., 46, 199-205.
[Bugbee 1990] Bugbee, W.M. Purification and characteristics of pectin lyase from Rhizoctonia solani (1990), Physiol. Mol. Plant Pathol., 36, 15-25.
[Ishii 1975] Ishii, S.; Yokotsuka, T. Purification and properties of pectin lyase from Aspergillus japonicus (1975), Agric. Biol. Chem., 39, 313-321.
[Kamimiya 1974] Kamimiya, S.; Nishiya, T.; Izaki, K.; Takahashi, H. Purification and properties of a pectin trans-eliminase in Erwinia aroideae formed in the presence of naldixic acid (1974), Agric. Biol. Chem., 38, 1071-1078.
[Ishii 1972] Ishii, S.; Yokotsuka, T. Purification and properties of pectin trans-eliminase from Aspergillus sojae (1972), Agric. Biol. Chem., 36, 146-153.
[Van Houdenhoven 1975] Van Houdenhoven, F.E.A. Studies on pectin lyase (1975), Mededelingen Landbouwhogeschool, Communications Agricultural University, 75-13, 1-100.
[Dinnella 1995] Dinnella, C.; Lanzarini, G.; Ercolessi, P. Preparation and properties of an immobilized soluble-insoluble pectinlyase (1995), Process Biochem., 30, 151-157.
[Mayans 1997] Mayans, O.; Scott., M.; Connerton, I.; Gravesen, T.; Benen, J.; Visser, J.; Pickersgill, R.; Jenkins, J. Two crystal structures of pectin lyase A from Aspergillus reveal a pH driven conformational change and striking divergence in the substrate-binding clefts of pectin and pectate lyases (1997), Structure, 5, 677-689.
[Nikaidou 1995] Nikaidou, N.; Naganuma, T.; Kamio, Y.; Izaki, K. Production, purification, and properties of a pectin lyase from Pseudomonas marginalis N6301 (1995), Biosci. Biotechnol. Biochem., 59, 323-324.
[Silva 1993] Silva, D.O.; Attwood, M.M.; Tempest, D.W. Partial purification and properties of pectin lyase from Penicillium expansum (1993), World J. Microbiol. Biotechnol., 9, 574-578.
[Alana 1991] Alana, A.; Llama, M.J.; Serra, J.L. Purification and some properties of the pectin lyase from Penicillium italicum (1991), FEBS Lett., 280, 335-340.
[Jong-Chon 1998] Jong-Chon, K.; Kim, H.Y.; Choi, Y.J. Production and characterization of acid-stable pectin lyase from Bacillus sp. PN33 (1998), J. Microbiol. Biotechnol., 8, 353-360.
[Guevara 1996] Guevara, M.A.; Gonzalez-Jaen, M.T.; Estevez, P. Pectin lyase from Fusarium oxysporum f. sp. radicis lycopersici: purification and characterization (1996), Prog. Biotechnol., 14, 747-760.
[Kester 1994] Kester, H.C.M.; Visser, J. Purification and characterization of pectin lyase B, a novel pectinolytic enzyme from Aspergillus niger (1994), FEMS Microbiol. Lett., 120, 63-68.
[Hanisch 1978] Hanisch, W.H.; Rickard, P.A.D.; Nyo, S. Poly(methoxygalacturonide) lyase immobilized via titanium onto solid supports (1978), Biotechnol. Bioeng., 20, 95-106.
[Lim 1983] Lim, J.Y.; Fujio, Y.; Ueda, S. Purification and characterization of pectinesterase and pectin lyase from Aspergillus oryzae A-3 (1983), J. Appl. Biochem., 5, 91-98.
[Semenova 2003] Semenova, M.V.; Grishutin, S.G.; Gusakov, A.V.; Okunev, O.N.; Sinitsyn, A.P. Isolation and properties of pectinases from the fungus Aspergillus japonicus (2003), Biochemistry (Moscow), 68, 559-569.
[Afifi 2002] Afifi, A.F.; Fawzi, E.M.; Foaad, M.A. Purification and characterization of a pectin lyase produced by Curvularia inaequalis NRRL 13884 on orange peels waste, solid state culture (2002), Ann. Microbiol., 52, 287-297.
[Baracat-Pereira 1999] Baracat-Pereira, M.C.; Coelho, J.L.C.; Minussi, R.C.; Chaves-Alves, V.M.; Brandao, R.L.; Silva, D.O. Cyclic AMP and low molecular weight effector(s) present in yeast extract are involved in pectin lyase production by Penicillium griseoroseum cultured on sucrose (1999), Appl. Biochem. Biotechnol., 76, 129-141.
[Naidu 2003] Naidu, G.S.N.; Panda, T. Studies on pH and thermal deactivation of pectolytic enzymes from Aspergillus niger (2003), Biochem. Eng. J., 16, 57-67.
[Sanchez-Torres 2003] Sanchez-Torres, P.; Visser, J.; Benen, J.A. Identification of amino acid residues critical for catalysis and stability in Aspergillus niger family 1 pectin lyase A (2003), Biochem. J., 370, 331-337.
[Gusakov 2002] Gusakov, A.V.; Markov, A.V.; Grishutin, S.G.; Semenova, M.V.; Kondratyeva, E.G.; Sinitsyn, A.P. Viscometric method for assaying of total endodepolymerase activity of pectinases (2002), Biochemistry (Moscow), 67, 676-682.
[Nguyen 2002] Nguyen, H.A.; Kaneko, J.; Kamio, Y. Temperature-dependent production of carotovoricin Er and pectin lyase in phytopathogenic Erwinia carotovora subsp. carotovora Er (2002), Biosci. Biotechnol. Biochem., 66, 444-447.
[Papi 2003] Papi, R.; Kyriakidis, D. Overexpression of the pectin lyase gene of Pseudomonas marginalis in Escherichia coli and purification of the active enzyme (2003), Biotechnol. Appl. Biochem., 37, 187-194.
[Taragano 2001] Taragano, V.M.; Pilosof, A.M.R. Calorimetric studies on dry pectinlyase preparations: impact of glass transition on inactivation kinetics (2001), Biotechnol. Prog., 17, 775-777.
[Naidu 1999] Naidu, G.S.N.; Panda, T. Performance of pectolytic enzymes during hydrolysis of pectic substances under assay conditions: a statistical approach (1999), Enzyme Microb. Technol., 25, 116-124.
[van Alebeek 2002] van Alebeek, G.J.; Christensen, T.M.; Schols, H.A.; Mikkelsen, J.D.; Voragen, A.G. Mode of action of pectin lyase A of Aspergillus niger on differently C(6)-substituted oligogalacturonides (2002), J. Biol. Chem., 277, 25929-25936.
[Kitamoto 2001] Kitamoto, N.; Yoshino-Yasuda, S.; Ohmiya, K.; Tsukagoshi, N. A second pectin lyase gene (pel2) from Aspergillus oryzae KBN616: its sequence analysis and overexpression, and characterization of the gene products (2001), J. Biosci. Bioeng., 91, 378-381.
[Nakagawa 2002] Nakagawa, T.; Yamada, K.; Miyaji, T.; Tomizuka, N. Cold-active pectinolytic activity of psychrophilic-basidiomycetous yeast Cystofilobasidium capitatum strain PPY-1 (2002), J. Biosci. Bioeng., 94, 175-177.
[Sakiyama 2001] Sakiyama, C.C.; Paula, E.M.; Pereira, P.C.; Borges, A.C.; Silva, D.O. Characterization of pectin lyase produced by an endophytic strain isolated from coffee cherries (2001), Lett. Appl. Microbiol., 33, 117-121.
[Kemenova 2000] Kemenova, V.A.; Bravova, G.B.; Sinitsina, O.A.; Demina, N.B.; Bykov, V.A.; Kataeva, N.N. Biochemical properties of a pectinliase enzyme preparation (2000), Pharm. Chem. J., 34, 393-394.
[Martins 2002] Martins, E.S.; Silva, D.; Da Silva, R.; Gomes, E. Solid state production of thermostable pectinases from thermophilic Thermoascus aurantiacus (2002), Process Biochem., 37, 949-954.
[Kashyap 2000] Kashyap, D.R.; Chandra, S.; Kaul, A.; Tewari, R. Production, purification and characterization of pectinase from a Bacillus sp. DT7 (2000), World J. Microbiol. Biotechnol., 16, 277-282.
[Nakagawa 2005] Nakagawa, T.; Nagaoka, T.; Miyaji, T.; Tomizuka, N. A cold-active pectin lyase from the psychrophilic and basidiomycetous yeast Cystofilobasidium capitatum strain PPY-1 (2005), Biotechnol. Appl. Biochem., 42, 193-196.
[Soriano 2005] Soriano, M.; Diaz, P.; Pastor, F.I. Pectinolytic systems of two aerobic sporogenous bacterial strains with high activity on pectin (2005), Curr. Microbiol., 50, 114-118.
[Geralda da Silva 2005] Geralda da Silva, E.; Borges, M.d.F.; Medina, C.; Piccoli, R.H.; Schwan, R.F. Pectinolytic enzymes secreted by yeasts from tropical fruits (2005), FEMS Yeast Res., 5, 859-865.
[Mantovani 2005] Mantovani, C.F.; Geimba, M.P.; Brandelli, A. Enzymatic clarification of fruit juices by fungal pectin lyase (2005), Food Biotechnol., 19, 173-181.
[Yadav 2004] Yadav, S.; Shastri, N.V. Partial purification of an extracellular pectin lyase from a strain of Aspergillus niger (2004), Indian J. Microbiol., 44, 201-204.
[Ortega 2004] Ortega, N.; De Diego, S.; Rodriguez-Nogales, J.M.; Perez-Mateos, M.; Busto, M.D. Kinetic behaviour and thermal inactivation of pectinlyase used in food processing (2004), Int. J. Food Sci. Technol., 39, 631-639.
[Nakagawa 2004] Nakagawa, T.; Nagaoka, T.; Taniguchi, S.; Miyaji, T.; Tomizuka, N. Isolation and characterization of psychrophilic yeasts producing cold-adapted pectinolytic enzymes (2004), Lett. Appl. Microbiol., 38, 383-387.
[Jayasinghe 2004] Jayasinghe, C.K.; Wijayaratne, S.C.P.; Fernando, T.H.P.S. Characterization of Cell Wall Degrading Enzymes of Thanatephorus cucumeris (2004), Mycopathologia, 157, 73-79.
[Silva 2005] Silva, D.; Tokuioshi, K.; Da Silva Martins, E.; Da Silva, R.; Gomes, E. Production of pectinase by solid-state fermentation with Penicillium viridicatum RFC3 (2005), Proc. Biochem., 40, 2885-2889.
[Semenova 2006] Semenova, M.V.; Sinitsyna, O.A.; Morozova, V.V.; Fedorova, E.A.; Gusakov, A.V.; Okunev, O.N.; Sokolova, L.M.; Koshelev, A.V.; Bubnova, T.V.; Vinetskii, Y.P.; Sinitsyn, A.P. Use of a preparation from fungal pectin lyase in the food industry (2006), Appl. Biochem. Microbiol., 42, 598-602.
[Gummadi 2006a] Gummadi, S.N.; Kumar, D.S. Optimization of chemical and physical parameters affecting the activity of pectin lyase and pectate lyase from Debaryomyces nepalensis: a statistical approach (2006), Biochem. Eng. J., 30, 130-137.
[Sinitsyna 2007] Sinitsyna, O.A.; Fedorova, E.A.; Semenova, M.V.; Gusakov, A.V.; Sokolova, L.M.; Bubnova, T.M.; Okunev, O.N.; Chulkin, A.M.; Vavilova, E.A.; Vinetsky, Y.P.; Sinitsyn, A.P. Isolation and characterization of extracellular pectin lyase from Penicillium canescens (2007), Biokhimiya, 72, 565-571.
[Bazzolli 2006] Bazzolli, D.S.; Ribon, A.O.; de Queiroz, M.V.; de Araujo, E.F. Molecular characterization and expression profile of pectin-lyase-encoding genes from Penicillium griseoroseum (2006), Can. J. Microbiol., 52, 1070-1077.
[Yadav 2007] Yadav, S.; Shastri, N.V. Purification and properties of an extracellular pectin lyase produced by the strain of Penicillium oxalicum in solid-state fermentation (2007), Indian J. Biochem. Biophys., 44, 247-251.
[Hamdy 2006] Hamdy, H.S. Purification and characterization of the pectin lyase secreted within the macerating fluid of Rhizopus oryzae (Went & Prinsen Geerlings) grown on orange peel (2006), Indian J. Biotechnol., 5, 284-291.
[Wu 2007] Wu, M.C.; Jiang, C.M.; Huang, P.H.; Wu, M.Y.; Wang, Y.T. Separation and utilization of pectin lyase from commercial pectic enzyme via highly methoxylated cross-linked alcohol-insoluble solid chromatography for wine methanol reduction (2007), J. Agric. Food Chem., 55, 1557-1562.
[Cardoso 2007] Cardoso, P.G.; Ribeiro, J.B.; Teixeira, J.A.; de Queiroz, M.V.; de Araujo, E.F. Overexpression of the plg1 gene encoding pectin lyase in Penicillium griseoroseum (2007), J. Ind. Microbiol. Biotechnol., 35, 159-166.
[Adejuwon 2007a] Adejuwon, A.O.; Olutiola, P.O. Pectin lyase activity in culture medium of Lasiodiplodia theobromae (2007), J. Plant Sci., 2, 334-340.
[Adejuwon 2007b] Adejuwon, A.O.; Olutiola, P.O. Pectin lyase activity in culture filtrate of Penicillium species (2007), J. Plant Sci., 2, 347-352.
[Babu 2006] Babu, K.J.; Reddy, S.M. Intraspecific variation among three isolates of Syncephalastrum racemosum in production of pectin lyases (2006), Proc. Natl. Acad. Sci. USA, 76, 165-170.
[Gummadi 2006b] Gummadi, S.N.; Kumar, D.S. Pectin lyase and pectate lyase from Debaryomyces nepalensis isolated from apple (2006), Res. J. Microbiol., 1, 152-159.
[Gummadi 2008] Gummadi, S.N.; Kumar, D.S. Batch and fed batch production of pectin lyase and pectate lyase by novel strain Debaryomyces nepalensis in bioreactor (2008), Bioresour. Technol., 99, 874-881.
[Diano 2008] Diano, N.; Grimaldi, T.; Bianco, M.; Rossi, S.; Gabrovska, K.; Yordanova, G.; Godjevargova, T.; Grano, V.; Nicolucci, C.; Mita, L.; Bencivenga, U.; Canciglia, P.; Mita, D.G. Apple juice clarification by immobilized pectolytic enzymes in packed or fluidized bed reactors (2008), J. Agric. Food Chem., 56, 11471-11477.
[Zhao 2008] Zhao, Q.; Yuan, S.; Wang, X.; Zhang, Y.; Zhu, H.; Lu, C. Restoration of mature etiolated cucumber hypocotyl cell wall susceptibility to expansin by pretreatment with fungal pectinases and EGTA in vitro (2008), Plant Physiol., 147, 1874-1885.
[Yadav 2008a] Yadav, S.; Yadav, P.K.; Yadav, D.; Yadav, K.D. Purification and characterization of pectin lyase produced by Aspergillus terricola and its application in retting of natural fibers (2008), Appl. Biochem. Biotechnol., 159, 270-283.
[Yamada 2008] Yamada, K.; Kaneko, J.; Kamio, Y.; Itoh, Y. Binding sequences for RdgB, a DNA damage-responsive transcriptional activator, and temperature-dependent expression of bacteriocin and pectin lyase genes in Pectobacterium carotovorum subsp. carotovorum (2008), Appl. Environ. Microbiol., 74, 6017-6025.
[Delattre 2008] Delattre, C.; Michaud, P.; Vijayalakshmi, M.A. New monolithic enzymatic micro-reactor for the fast production and purification of oligogalacturonides (2008), J. Chromatogr. B, 861, 203-208.
[Hou 2008] Hou, C.Y.; Lin, Y.S.; Wang, Y.T.; Jiang, C.M.; Lin, K.T.; Wu, M.C. Addition of phenolic acids on the reduction of methanol content in wine (2008), J. Food Sci., 73, C432-C437.
[Coulthurst 2008] Coulthurst, S.J.; Palmer, T. A new way out: protein localization on the bacterial cell surface via Tat and a novel Type II secretion system (2008), Mol. Microbiol., 69, 1331-1335.
[Yadav 2008b] Yadav, S.; Yadav, P.K.; Yadav, D.; Yadav, K.D. Purification and characterization of an alkaline pectin lyase from Aspergillus flavus (2008), Process Biochem., 43, 547-552.
[Ouattara 2008] Ouattara, H.G.; Koffi, B.L.; Karou, G.T.; Sangare, A.; Niamke, S.L.; Diopoh, J.K. Implication of Bacillus sp. in the production of pectinolytic enzymes during cocoa fermentation (2008), World J. Microbiol. Biotechnol., 24, 1753-1760.
[Fawzi 2009] Fawzi, E. Purification and characterization of the pectin lyase and protease produced by Penicillium velutinum grown on Eichhornia crassipes under solid state fermentation (2009), Ann. Microbiol., 59, 755-761.
[Pedrolli 2009] Pedrolli, D.; Carmona, E. Pectin lyase from Aspergillus giganteus: Comparative study of productivity of submerged fermentation on citrus pectin and orange waste (2009), Appl. Biochem. Microbiol., 45, 610-616.
[Yadav 2009a] Yadav, S.; Yadav, P.K.; Yadav, D.; Yadav, K.D. Purification and characterization of pectin lyase secreted by Penicillium citrinum (2009), Biochemistry (Moscow), 74, 800-806.
[Yadav 2009b] Yadav, S.; Yadav, P.; Yadav, D.; Yadav, K. Pectin lyase: A review (2009), Process Biochem., 44, 1-10.
[Wei 2010] Wei, W.; Yang, C.; Luo, J.; Lu, C.; Wu, Y.; Yuan, S. Synergism between cucumber alpha-expansin, fungal endoglucanase and pectin lyase (2010), J. Plant Physiol., 167, 1204-1210.
[Pedrolli 2010] Pedrolli, D.B.; Carmona, E.C. Pectin lyase from Aspergillus giganteus: comparative study of productivity of submerged fermentation on citrus pectin and orange waste (2010), Prikl. Biokhim. Mikrobiol., 45, 677-683.
[Nadaroglu 2010] Nadaroglu, H.; Taskin, E.; Adiguezel, A.; Guelluece, M.; Demir, N. Production of a novel pectin lyase from Bacillus pumilus (P9), purification and characterisation and fruit juice application (2010), Rom. Biotechnol. Lett., 15, 5167-5176.
[Li 2012] Li, Z.; Bai, Z.; Zhang, B.; Li, B.; Jin, B.; Zhang, M.; Lin, F.; Zhang, H. Purification and characterization of alkaline pectin lyase from a newly isolated Bacillus clausii and its application in elicitation of plant disease resistance (2012), Appl. Biochem. Biotechnol., 167, 2241-2256.
[Lara-Marquez 2011] Lara-Marquez, A.; Zavala-Paramo, M.G.; Lopez-Romero, E.; Calderon-Cortes, N.; Lopez-Gomez, R.; Conejo-Saucedo, U.; Cano-Camacho, H. Cloning and characterization of a pectin lyase gene from Colletotrichum lindemuthianum and comparative phylogenetic/structural analyses with genes from phytopathogenic and saprophytic/opportunistic microorganisms (2011), BMC Microbiol., 11, 260.
[Sathiyaraj 2011] Sathiyaraj, G.; Srinivasan, S.; Kim, H.B.; Subramaniyam, S.; Lee, O.R.; Kim, Y.J.; Yang, D.C. Screening and optimization of pectin lyase and polygalacturonase activity from ginseng pathogen Cylindrocarpon destructans (2011), Braz. J. Microbiol., 42, 794-806.
[Amid 2014] Amid, M.; Manap, M.Y.; Zohdi, N. Purification and characterisation of thermo-alkaline pectinase enzyme from Hylocereus polyrhizus (2014), Eur. Food Res. Technol., 239, 21-29.
[Perez-Fuentes 2014] Perez-Fuentes, C.; Cristina Ravanal, M.; Eyzaguirre, J. Heterologous expression of a Penicillium purpurogenum pectin lyase in Pichia pastoris and its characterization (2014), Fungal Biol., 118, 507-515.
[Yadav 2012] Yadav, S.; Dubey, A.K.; Anand, G.; Yadav, D. Characterization of a neutral pectin lyase produced by Oidiodendron echinulatum MTCC 1356 in solid state fermentation (2012), J. Basic Microbiol., 52, 713-720.
[Colombo 2014] Colombo, L.T.; Rosa, J.C.; Braganca, C.R.; Ignacchiti, R.P.; Alvim, M.C.; Silveira, W.B.; de Queiroz, M.V.; Bazzolli, D.M.; Passos, F.M. Construction of a Kluyveromyces lactis ku80- host strain for recombinant protein production: extracellular secretion of pectin lyase and a streptavidin-pectin lyase chimera (2014), Mol. Biotechnol., 56, 319-328.
[Cao 2012] Cao, J. The pectin lyases in Arabidopsis thaliana: evolution, selection and expression profiles (2012), PLoS ONE, 7, e46944.
[Yadav 2014] Yadav, S.; Dubey, A.K.; Anand, G.; Yadav, D. Purification and characterization of pectin lyase secreted by Aspergillus flavus MTCC 10938 (2014), Prikl. Biokhim. Mikrobiol., 49, 396-401.
[Kaur 2017] Kaur, S.; Gupta, V. Production of pectinolytic enzymes pectinase and pectin lyase by Bacillus subtilis SAV-21 in solid state fermentation (2017), Ann. Microbiol., 67, 333-342 .
[Poturcu 2017] Poturcu, K.; Ozmen, I.; Biyik, H. Characterization of an alkaline thermostable pectin lyase from newly isolated Aspergillus niger _WHAK1 and its application on fruit juice clarification (2017), Arab. J. Sci. Eng., 42, 19-29 .
[Yadav 2017] Yadav, S.; Maurya, S.; Anand, G.; Dwivedi, R.; Yadav, D. Purification and characterization of a highly alkaline pectin lyase from Fusarium lateritum MTCC 8794 (2017), Biologia, 72, 245-251 .
[Bibi 2017] Bibi, F.; Irshad, M.; Anwar, Z.; Bhatti, K.; Raza, A. Improved catalytic functionalities of purified pristine and chitosan-immobilized polygalacturonase, and pectin lyase (2017), Chem. Eng. Res. Des., 128, 146-154 .
[Pili 2018] Pili, J.; Danielli, A.; Nyari, N.L.; Zeni, J.; Cansian, R.L.; Backes, G.T.; Valduga, E. Biotechnological potential of agro-industrial waste in the synthesis of pectin lyase from Aspergillus brasiliensis (2018), Food Sci. Technol. Int., 24, 97-109 .
[Hadj Sassi 2017] Hadj Sassi, A.; Trigui-Lahiani, H.; Abdeljalil, S.; Gargouri, A. Enhancement of solubility, purification and inclusion-bodies-refolding of an active pectin lyase from Penicillium occitanis expressed in Escherichia coli (2017), Int. J. Biol. Macromol., 95, 256-262 .
[Kumar 2016] Kumar, G.; Suneetha, V. Characterization of pectin lyase and polygalacturonase from novel Bacillus cereus GS-2 isolated from Chittoor and Vellore fruit industrial dump sites by SEM, 16SrRNA sequencing, ion-exchange, SDS and HPLC analysis (2016), J. Pure Appl. Microbiol., 10, 741-749 .
[Xu 2015] Xu, S.X.; Qin, X.; Liu, B.; Zhang, D.Q.; Zhang, W.; Wu, K.; Zhang, Y.H. An acidic pectin lyase from Aspergillus niger with favourable efficiency in fruit juice clarification (2015), Lett. Appl. Microbiol., 60, 181-187 .